# chromatin modification-related protein YNG2
KEGG ortholog K11396
Symbol: YNG2, EAF4

Functional classification
- KEGG Orthology (KO) > Brite Hierarchies > Protein families: genetic information processing > Chromosome and associated proteins
- Chromosome and associated proteins > Eukaryotic type > Histone modification proteins > HAT complexes > NuA4 complex

Genes in model organisms
- Saccharomyces cerevisiae (budding yeast): YNG2
- Schizosaccharomyces pombe (fission yeast): png1

References
- Loewith R et al. Three yeast proteins related to the human candidate tumor suppressor p33(ING1) are associated with histone acetyltransferase activities. Mol Cell Biol 20:3807-16 (2000) PMID:10805724
- Choy JS and Kron SJ. NuA4 subunit Yng2 function in intra-S-phase DNA damage response. Mol Cell Biol 22:8215-25 (2002) PMID:12417725
